Relations of Homo sapiens NR1I3 in Comparative Toxicogenomics Database, through Pathway Commons
Pathway Commons computed the links between genes from records about chemicals. Many just mean that two genes share a chemical or a treatment in the cited papers.

NR1I3 catalyses a step that follows the step catalysed by AGL [PMID 24700805, 32428594]; AHR [PMID 8738555, 32428594]; AKR1C3 [PMID 19010312, 20036328, 32428594]; ALPP [PMID 1495895, 32428594]; CYP11B2 [PMID 12783697, 32428594]; FAM66C [PMID 32428594, 34418280]; FGF21 [PMID 15902306, 32428594]; G3BP1 [PMID 32428594, 35945655]; HNF1B [PMID 32428594, 32623698]; HSD17B3 [PMID 17071532, 17158782, 32428594]; HSD3B1 [PMID 16054388, 32428594]; IGF1 [PMID 29330302, 32428594]; INS [PMID 3511099, 7956951, 8725009, 8895337, 9589670, 11162573 and 20 more]; KCND2 [PMID 32428594, 34418280]; LPL [PMID 20628023, 32428594]; MIR23B [PMID 32428594, 34418280]; NR1I2 [PMID 24204015, 26616219, 32428594]; PKM [PMID 22574221, 32428594]; PPARG [PMID 32428594, 32623698]; RETN [PMID 14671216, 32428594]; RNASEL [PMID 24651439, 32428594]; SGK2 [PMID 24204015, 32428594]; SLC2A1 [PMID 21265952, 23615963, 32428594]; SLC5A1 [PMID 23927891, 32428594]; TNF [PMID 7956951, 20943792, 32428594].
NR1I3 catalyses a step that follows the step catalysed by YWHAZ [PMID 32428594, 35945655].
NR1I3 catalyses a step that precedes the step catalysed by A2M [PMID 25720493, 32428594]; APOA1 [PMID 20079722]; AQP9 [PMID 9733774, 28798983, 32428594]; CBS [PMID 32428594, 33180827]; FAM66C [PMID 32428594, 34418280]; IL1B [PMID 32428594]; INS [PMID 25720493, 32428594]; KCND2 [PMID 32428594, 34418280]; LDLR [PMID 12107554, 20079722]; MIR23B [PMID 32428594, 34418280]; SLC16A1 [PMID 11785685, 15804185, 25719685, 32428594].
NR1I3 changes the state of APOA1 [PMID 20079722]; ATP5PF [PMID 15949477, 32428594]; BCL2 [PMID 17136320, 32428594]; BID [PMID 19464277, 23660334, 32428594]; CASP3 [PMID 19464277, 23660334, 26884717, 32428594]; CCL2 [PMID 32428594, 36416909]; CCL3 [PMID 32428594, 36416909]; CES1 [PMID 16282638, 20079722]; CXCL8 [PMID 32428594, 36416909]; ELANE [PMID 20079722, 25920576]; IL1A [PMID 23999410, 32428594]; IL2 [PMID 22429591, 32428594]; MMP2 [PMID 11929863, 17561096, 32428594]; PARP1 [PMID 24100277, 32428594]; PRNP [PMID 19697239, 32428594]; PTK2 [PMID 16124896, 17888894, 19464277, 22440610, 22710416, 23660334 and 2 more]; SLC16A1 [PMID 29851333, 32428594]; SREBF1 [PMID 20079722, 30140005]; TNF [PMID 32428594, 36416909]; TP53 [PMID 17136320, 22886373, 32428594].
NR1I3 controls consumption of Glucose [PMID 32428594]; bupropion [PMID 32428594]; diquat [PMID 32428594]; ethanol [PMID 32428594]; paraquat [PMID 32428594]; testosterone [PMID 32428594].
NR1I3 controls expression of ABCC3 [PMID 28058446]; ABCG2 [PMID 22093699]; AHR [PMID 28058446]; CCNG2; CD36 [PMID 28058446]; CDKN1A [PMID 28058446]; CYP1A1 [PMID 22287322, 28058446]; CYP2B6 [PMID 15123723, 18468591, 21768169, 23539296, 25069801, 31312845]; CYP2C9 [PMID 21768169]; CYP3A4 [PMID 18805405, 25069801]; G6PC1 [PMID 21768169]; GADD45G; SREBF1 [PMID 21768169]; UGT1A1 [PMID 22761658]; UGT1A3 [PMID 22761658]; UGT1A4 [PMID 22761658]; UGT1A6 [PMID 22761658]; UGT1A9 [PMID 22761658]; UGT2B7 [PMID 21415305].
NR1I3 controls production of Lactic Acid [PMID 32428594]; glycogen [PMID 32428594]; lipid [PMID 20079722]; reactive oxygen species [PMID 32428594].
NR1I3 has its state changed by ABCA1 [PMID 15983222, 16051528, 20655299, 22022523]; ABCB1 [PMID 8001500, 10580886, 21924250]; ABCG5 [PMID 15696852, 16051528]; ABCG8 [PMID 15696852, 16051528]; ADCYAP1 [PMID 19926922, 21768169]; ADCYAP1R1 [PMID 19926922, 21768169]; ADIPOQ [PMID 19081562, 21768169]; AGER [PMID 16051528, 20372816]; AHR [PMID 16051528, 22234961]; AKR1C3 [PMID 19010312, 20036328, 21768169]; AKR1C4 [PMID 21570127, 21768169]; ALDH1A1 [PMID 27793605, 31312845]; ALDH1A2 [PMID 10862743, 12547725, 16166285, 16368932, 16818722, 16982809 and 4 more]; ALDH1A3 [PMID 16207763, 16836633, 17473173, 17526768, 18831967, 21138835 and 1 more]; APOA1 [PMID 15983222, 16051528, 19797938, 23041272, 25204422]; BMP15 [PMID 21768169, 22366471]; BMP2 [PMID 20639315, 21768169, 23313114]; CAV3 [PMID 16051528, 19221014]; CETP [PMID 16051528]; CGA [PMID 19501113, 20378682, 20926582, 21768169, 22451503]; CGB3 [PMID 8263139, 16085667, 18191855, 18832102, 19368227, 19541795 and 13 more]; CGB5 [PMID 8263139, 16085667, 18191855, 18832102, 19368227, 19541795 and 13 more]; CGB8 [PMID 8263139, 16085667, 18191855, 18832102, 19368227, 19541795 and 13 more]; COMT [PMID 15288375, 21768169]; CRH [PMID 17170093, 21768169].
NR1I3 has its state changed by CX3CL1 [PMID 18292196, 21768169]; CYP11A1 [PMID 11502818, 15819722, 21768169]; CYP19A1 [PMID 9435150, 16024248, 16030167, 16054388, 16569475, 21259292 and 4 more]; CYP1A1 [PMID 16051528, 21768169, 22234961, 31374317]; CYP26A1 [PMID 18059332, 31312845]; CYP26B1 [PMID 29379198, 31312845]; CYP27A1 [PMID 12531903, 16051528]; CYP2B6 [PMID 23524664, 31312845]; CYP2C19 [PMID 9714305, 20217574, 21768169, 31312845]; CYP7A1 [PMID 16051528, 30709899]; DHCR24 [PMID 16051528, 23042211]; DHCR7 [PMID 15896653, 16051528, 16446309]; ESR1 [PMID 16061840, 21768169]; ESRRA [PMID 20351196, 21768169]; F2 [PMID 21768169, 22207716]; F2R [PMID 21768169, 22207716]; F2RL3 [PMID 21768169, 22207716]; FDFT1 [PMID 16051528, 17483544]; FGF19 [PMID 16051528, 30996006]; FGF8 [PMID 21768169]; FGF9 [PMID 21768169, 22798350, 22872763]; FLG [PMID 24380925, 25938866]; FSHB [PMID 8263139, 17028438, 17099214, 17656051, 18325989, 18511507 and 23 more]; GDF9 [PMID 21768169, 22366471]; GNRH1 [PMID 19261682, 21768169].
NR1I3 has its state changed by GSTA1 [PMID 21768169, 23650189]; GSTA3 [PMID 18426392, 21768169, 23650189]; HCAR2 [PMID 16386710, 31312845]; HCAR3 [PMID 16386710, 31312845]; HMGCR [PMID 16051528, 23063590]; HMOX1 [PMID 21660147, 31312845]; HSD17B1 [PMID 16054388, 18855374, 21768169]; HSD17B12 [PMID 16166196, 17280614, 17641292, 21768169]; HSD17B2 [PMID 16054388, 21768169]; HSD17B4 [PMID 16054388, 21768169]; HSD17B7 [PMID 16054388, 21768169]; HSD3B1 [PMID 16054388, 21768169]; IGF1 [PMID 17656051, 19081562, 21239528, 21315524, 21768169, 21885231 and 4 more]; IGF2 [PMID 21768169, 24055520]; IRS1 [PMID 10591678, 16051528]; LDLR [PMID 12477733, 16051528, 16477808]; LEP [PMID 19849856, 21768169]; LEPR [PMID 19849856, 21768169]; LHB [PMID 8263139, 16740971, 17154301, 19394185, 19617652, 19926922 and 9 more]; MIR125A [PMID 16051528, 33952798]; MSR1 [PMID 16051528, 20372816]; MVK [PMID 12477733, 16051528, 24073415]; NAMPT [PMID 21768169, 23315983]; NOG [PMID 20639315, 21768169]; NR1H4 [PMID 16051528, 30996006].
NR1I3 has its state changed by NR5A1 [PMID 20045459, 21768169]; PAEP [PMID 15852231, 21768169]; PAPPA [PMID 20130263, 21768169]; PLD2 [PMID 16051528, 16118212]; POMC [PMID 19489000, 21332028, 21768169]; PON1 [PMID 12615663, 16051528, 16229851, 16331452]; PPARG [PMID 12044893, 16051528, 16946405, 20372816, 31312845]; PRL [PMID 2943108, 12650681, 21768169]; PTGDS [PMID 16386710, 31312845]; PTGS1 [PMID 16386710, 31312845]; RAD50 [PMID 21520325, 21768169]; RDH10 [PMID 16982809, 31312845]; SDR16C5 [PMID 27793605, 31312845]; SMAD2 [PMID 21768169]; SMAD3 [PMID 21768169]; SRC [PMID 16051528, 30996006]; SREBF2 [PMID 16051528, 16946405, 28057006, 33677747]; SULT1E1 [PMID 21768169]; TGFB1 [PMID 18511507, 18635743, 21768169]; TNF [PMID 16030167, 16891052, 19092986, 21768169]; UBE2I [PMID 16051528, 33677747]; VDR [PMID 16051528, 25498546]; VIP [PMID 19926922, 21768169].
NR1I3 is affected by (+)-artemisinin [PMID 15761118, 16919048, 21778469, 24721719, 27665777, 27732639]; 1,1,1-Trichloro-2-(o-chlorophenyl)-2-(p-chlorophenyl)ethane [PMID 10037683, 21924250, 26187274, 28927721]; 1,2,5,6,9,10-hexabromocyclododecane [PMID 19746742, 28927721, 36572169]; 1,2-dihydrostilbene [PMID 28927721]; 1,3-Diphenylpropane [PMID 28927721]; 1-Hydroxypyrene [PMID 28927721]; 1-naphthyl isothiocyanate [PMID 27344345]; 17alpha-ethynylestradiol [PMID 12948398, 28927721]; 17beta-estradiol [PMID 11075820, 12948398, 21768169, 28927721]; 17beta-hydroxy-5alpha-androstan-3-one [PMID 28927721]; 2,2',4,4',5,5'-hexachlorobiphenyl [PMID 16929008, 19746742, 22664347, 23770461, 25949234, 26231822 and 1 more]; 2,2',4,4'-Tetrabromodiphenyl ether [PMID 24218150]; 2,2',5,5'-tetrachlorobiphenyl [PMID 26231822]; 2,2'-Dihydroxy-4-methoxybenzophenone [PMID 28927721]; 2,2-(2-Chlorophenyl-4'-chlorophenyl)-1,1-dichloroethene [PMID 28927721]; 2,3',5-trichlorobiphenyl [PMID 26231822]; 2,3,4,5-Tetrachloro-4'-biphenylol [PMID 26231822]; 2,3,4,5-tetrachlorobiphenyl [PMID 26231822]; 2,3,5,6-tetrachlorobiphenyl [PMID 26231822]; 2,4'-dichlorobiphenyl [PMID 26231822]; 2,4,6-Trichloro-4'-biphenylol [PMID 26231822]; 2,4-Dihydroxybenzophenone [PMID 28927721]; 2,5-dichlorobiphenyl [PMID 26231822]; 2,6-di-tert-butyl-4-methylphenol; 2-Hydroxy-2',3',4',5,5'-pentachlorobiphenyl [PMID 26231822].
NR1I3 is affected by 2-chlorobiphenyl [PMID 26231822]; 2-tert-Butylphenol [PMID 28927721]; 2-tert-butylhydroquinone; 3,3',5,5'-tetrabromobisphenol A [PMID 28927721]; 3,6-diamino-10-methylacridinium chloride [PMID 30818834]; 3,6-diaminoacridine [PMID 30818834]; 3-Pentadecylphenol; 3-chlorobiphenyl [PMID 26231822]; 3-methylcholanthrene [PMID 19118567]; 4,5,6,7-tetrachloro-2-benzofuran-1(3H)-one [PMID 28927721]; 4-ethylphenol [PMID 20869355]; 4-hydroxynon-2-enal [PMID 12419474]; 4-nonylphenol [PMID 17483497, 21227907, 21315811, 28927721]; 4-octylphenol [PMID 28927721]; 4-tert-Butylphenyl Salicylate [PMID 28927721]; 4-tert-butylphenol [PMID 28927721]; 4-tert-octylphenol [PMID 26231822, 28927721]; 5,6,7,8-tetrahydro-2-naphthol [PMID 28927721]; 5alpha-pregnane-3,20-dione [PMID 28927721]; 8-Br-cAMP [PMID 22079614]; 9-cis-retinal [PMID 19686701]; 9-cis-retinoic acid [PMID 17223708, 19686701]; Benzyl parahydroxybenzoate [PMID 28927721]; Bisphenol A diglycidyl ether; Bisphenol B [PMID 28927721, 30582956, 31195007].
NR1I3 is affected by Bromophos-ethyl [PMID 28927721]; Butamifos [PMID 28927721]; Butylbenzyl phthalate [PMID 27551952, 28927721]; CGP 52608 [PMID 28238834]; Chlomethoxyfen [PMID 28927721]; DDD [PMID 28927721]; DDE [PMID 19746742, 28927721]; DDT [PMID 19746742, 28927721]; Di-n-hexyl phthalate [PMID 28927721]; Dichlofenthion [PMID 28927721]; Dicyclohexyl phthalate [PMID 28927721]; Dimethametryn [PMID 28927721]; Dimethyl phthalate; Diphenamid [PMID 30247703]; EPN [PMID 28927721]; GW 4064 [PMID 30611723]; GW 7647 [PMID 30611723]; Heptachlor epoxide [PMID 28927721]; Isobutylparaben [PMID 28927721]; Lasiocarpine [PMID 32234424]; Licochalcone B [PMID 33647349]; MC-4379 [PMID 28927721]; Meclizine [PMID 15272053, 21778469]; Methyl 2-benzoylbenzoate [PMID 28927721]; Mitotane [PMID 28927721, 31312845].
NR1I3 is affected by Monomethyl phenylphosphonate [PMID 22310298]; Muraglitazar [PMID 24534255]; N,N-dimethyl-3-phenyl-3-(2-pyridinyl)-1-propanamine; N-Nitrosopyrrolidine [PMID 32234424]; N-benzyloxycarbonyl-L-leucyl-L-leucyl-L-leucinal [PMID 24224465]; O-methyleugenol [PMID 32234424]; Octachlorostyrene [PMID 28927721]; Oxadiazon [PMID 28927721]; PCB138 [PMID 19746742, 26231822]; Padimate O [PMID 28927721]; Phenoxybenzamine [PMID 31312845]; Piperophos [PMID 28927721]; Resveratrol [PMID 21821919, 23557933]; Rosiglitazone [PMID 21515302, 24534255, 35337807]; Tetrachlorobisphenol A [PMID 28927721]; Thiobencarb [PMID 28927721]; Thymophthalein; U0126 [PMID 24819614]; acenaphthene [PMID 28927721]; acetic acid [2-[[(5-nitro-2-thiazolyl)amino]-oxomethyl]phenyl] ester [PMID 30247703]; aclonifen [PMID 28927721]; aflatoxin B1 [PMID 20106945, 21994236, 27153756]; alachlor [PMID 28927721]; aldrin [PMID 28927721]; all-trans-retinoic acid [PMID 20211151].
NR1I3 is affected by allyl isothiocyanate [PMID 25069801]; anthracene [PMID 28927721]; aristolochic acid A [PMID 33212167]; artemether [PMID 24721719]; artemotil [PMID 24721719]; atazanavir sulfate [PMID 32152650]; atorvastatin [PMID 15802384]; azobenzene [PMID 28927721]; baicalein [PMID 25625231]; benfuracarb [PMID 22310298, 28927721]; benzo[a]pyrene [PMID 19770486, 25489928, 25949234, 27901495, 32234424, 32417428 and 1 more]; benzophenone [PMID 28927721]; berberine [PMID 30818834]; bergomottin [PMID 21924250]; bexarotene; bilirubin IXalpha [PMID 18706437]; biphenyl [PMID 28927721]; biphenyl-2-ol [PMID 28927721]; biphenyl-4-ol [PMID 28927721]; bis(2-ethylhexyl) phthalate [PMID 23899473, 24224465, 24721719, 27551952]; bisphenol A [PMID 28927721, 30582956, 31195007]; bisphenol A dimethacrylate; bisphenol F; bortezomib [PMID 30818834]; bromothymol blue.
NR1I3 is affected by bupirimate [PMID 21924250]; buprofezin [PMID 28927721]; calcipotriol; carbamazepine [PMID 17112801]; carbosulfan [PMID 22310298]; cerivastatin [PMID 15802384, 21778469]; chenodeoxycholic acid [PMID 27174168, 32152650, 33819548]; chlormidazole [PMID 30818834]; chlornitrofen [PMID 28927721]; chlorpromazine [PMID 10037683, 27344345]; chlorpyrifos [PMID 22310298, 28927721]; chlorpyrifos-methyl [PMID 28927721]; cholesterol; chrysin [PMID 25625231]; cimetidine [PMID 22733800]; clemizole [PMID 31312845]; clofibrate [PMID 28927721]; clopidogrel [PMID 31312845]; clotrimazole [PMID 16919048, 18973326, 20686338, 21315811, 21778469, 21924250 and 4 more]; cocaine [PMID 16188404]; copper(II) sulfate [PMID 19549813]; crotamiton [PMID 28927721]; cyclobutanes [PMID 28927721]; cyclophosphamide; cyclosporin A [PMID 20106945, 24973091, 27344345, 32152650, 34681664].
NR1I3 is affected by cypermethrin [PMID 16929008, 22310298]; deoxycholic acid [PMID 32152650, 33819548]; dexamethasone [PMID 15102944, 16608920, 23899473, 32599024]; diazinon [PMID 28927721]; dibutyl phthalate [PMID 15901914, 21227907, 28927721]; diclofenac [PMID 19022234]; dicofol [PMID 28927721]; dieldrin [PMID 28927721]; dienestrol [PMID 28927721]; diethyl phthalate [PMID 21227907, 28927721]; diethylstilbestrol [PMID 21924250, 26187274, 28927721]; difenoconazole [PMID 33575850]; diisobutyl phthalate [PMID 21227907]; diisononyl phthalate [PMID 27551952]; dioxygen [PMID 19695866]; dipentyl phthalate [PMID 28927721]; diphenhydramine; diphenyl ether [PMID 28927721]; dipropyl phthalate [PMID 28927721]; doxorubicin [PMID 21557330]; doxylamine; drometrizole [PMID 28927721]; edifenphos [PMID 28927721]; efavirenz; ellagic acid [PMID 21821919].
NR1I3 is affected by endosulfan [PMID 20361990, 28673560, 28927721]; endrin [PMID 28927721]; enzacamene [PMID 28927721]; erlotinib hydrochloride [PMID 30364229]; estrone [PMID 11075820, 12948398, 28927721]; ethion [PMID 28927721]; etofenprox [PMID 28927721]; etoposide [PMID 30818834]; fenofibrate [PMID 24534255]; fenoxycarb [PMID 28927721]; fenvalerate [PMID 22310298]; flavanone [PMID 28927721]; flavone [PMID 28927721]; fluazifop-butyl [PMID 28927721]; fludioxonil [PMID 33575850]; fluoranthene [PMID 28927721, 33249052]; fluorene [PMID 28927721]; fluvastatin [PMID 15802384]; furathiocarb [PMID 22310298]; galangin [PMID 25625231]; glycochenodeoxycholic acid [PMID 32152650, 33819548]; glycocholic acid [PMID 32152650, 33819548]; glycodeoxycholic acid [PMID 32152650, 33819548]; heptachlor [PMID 28927721]; herbicide [PMID 20143881].
NR1I3 is affected by hexachlorobenzene [PMID 28927721]; hexachlorocyclohexane [PMID 28927721]; hexestrol [PMID 28927721]; imidazoles [PMID 21778469]; imperatorin; indole-3-methanol [PMID 28927721]; iprobenfos [PMID 28927721]; isofenphos [PMID 28927721]; isoxazoles [PMID 21924250, 26187274]; kaempferol [PMID 19034627]; ketoconazole [PMID 16608920, 16819505, 20869355]; lactacystin [PMID 24224465]; leflunomide [PMID 24136188, 30364229]; leptophos [PMID 28927721]; loperamide [PMID 20869355]; malathion [PMID 22310298, 28927721, 30203046]; methapyrilene [PMID 17450226, 28935588]; methoxychlor [PMID 10037683, 11353743, 18973326, 21924250, 26187274, 28927721]; metyrapone [PMID 16919048]; miconazole [PMID 16608920]; mifepristone [PMID 16608920]; molinate [PMID 28927721]; mono(2-ethylhexyl) phthalate [PMID 27551952]; monobenzyl phthalate [PMID 27551952]; monocrotophos [PMID 22733800].
NR1I3 is affected by monoethyl phthalate; nefazodone [PMID 32152650]; neticonazole [PMID 30247703]; nevirapine; niclosamide; nitrofen [PMID 28927721]; nonan-1-ol; octamethylcyclotetrasiloxane [PMID 28927721]; octinoxate [PMID 28927721]; oleic acid [PMID 24534255, 30611723]; orlistat; oxybenzone [PMID 28927721]; p-tert-Amylphenol [PMID 28927721]; paracetamol [PMID 25949234, 29067470, 33387578, 33819548]; paraquat [PMID 26196221, 34681664]; parathion [PMID 20573718, 28927721]; pencycuron [PMID 28927721]; pendimethalin [PMID 28927721]; perfluorobutanesulfonic acid [PMID 35337807]; perfluorobutyric acid [PMID 35337807]; perfluorododecanoic acid [PMID 35337807]; perfluoroheptanoic acid [PMID 35337807]; perfluorohexanoic acid [PMID 35337807]; perfluorooctanesulfonamide [PMID 35337807]; perfluorooctanoic acid [PMID 18281256, 25868421, 28511854, 30711707, 32822737].
NR1I3 is affected by permethrin [PMID 21924250, 26187274, 28927721, 31312845]; phenanthrene [PMID 28927721, 31181217]; phenobarbital [PMID 10037683, 14742670, 15272053, 16819505, 16857725, 17962186 and 28 more]; phenolphthalein; phenols; phenothrin [PMID 30247703]; phenthoate [PMID 22310298, 28927721]; phenytoin [PMID 15123723, 15849716, 21924250]; phosalone [PMID 20143881]; pirinixic acid [PMID 17962186]; profenofos [PMID 22310298]; progesterone [PMID 21768169]; propiconazole [PMID 21278054, 25949234, 30203046, 33575850, 36291160]; propylparaben [PMID 28927721]; prothiofos [PMID 28927721]; pterostilbene; pyrene [PMID 17618724, 28927721, 33249052]; pyriproxyfen [PMID 28927721]; quercetin [PMID 19034627]; reserpine; resmethrin [PMID 28927721]; rifampicin [PMID 19118567, 22733800]; romidepsin [PMID 16006969]; sedaxane [PMID 29244179]; simvastatin [PMID 15802384].
NR1I3 is affected by sodium arsenite [PMID 19822182, 29301061, 34032870]; stilbenoid; sulconazole [PMID 31312845]; sulfluramid [PMID 35337807]; tartrazine [PMID 33819548]; tebuconazole [PMID 33575850, 36291160]; teriflunomide [PMID 30364229]; tiracizine; tolclofos-methyl [PMID 28927721]; triazoles [PMID 21778469]; triclosan [PMID 28536195, 33819548, 34681664]; trifloxystrobin [PMID 30818834]; trifluralin [PMID 28927721]; trifluridine [PMID 30818834]; triphenyl phosphate [PMID 26187274]; triphenylmethane [PMID 28927721]; troglitazone [PMID 19022234, 24534255]; urethane [PMID 28818685]; valproic acid [PMID 29154799, 29501571]; vatalanib [PMID 31312845]; vinclozolin [PMID 28927721]; zearalenone [PMID 28927721].
NR1I3 is in a complex with ABCG2; CYP2C8; CYP2C9; CYP3A4; FOXO1; GRIP1; HNF4A; MED1; NCOA1; NCOA3; NCOA6; NCOR1; NCOR2; NR0B1; RORA; RXRA; SRC.